Organism: Schizosaccharomyces pombe (strain 972 / ATCC 24843) (Fission yeast)

Sub-pathway: FAD from FMN
Step 1 of 1: FAD synthase, gene nad1, UniProt O74841, EC 2.7.7.2
  FMN + ATP + H(+) => FAD + diphosphate [RHEA:17237]
  Cofactors: Mg(2+)
  Location: Cytoplasm, cytosol. Nucleus. Mitochondrion
  Function: Catalyzes the adenylation of flavin mononucleotide (FMN) to form flavin adenine dinucleotide (FAD) coenzyme.
  Evidence for the pathway: by similarity

Pathway: FAD biosynthesis (cofactor biosynthesis) in Schizosaccharomyces pombe (strain 972 / ATCC 24843) (Fission yeast).
